Compartmentalization model of nitrate homeostasis: Role of the salivary glands, skeletal muscle, and liver
The compartmentalization model of nitrate homeostasis: Role of the salivary glands, skeletal muscle, and liver. Asghar Ghasemi, et al. EXCLI J. 2026;25(NA). PMC13077174, F3

Role of nitrate in preventing chronic diseases. Nitrate contributes to chronic disease prevention by increasing nitric oxide (NO) production via the nitrate-nitrite-NO pathway (dashed blue lines) and by increasing sialin (continuous red lines). Akt, protein kinase B; AMPK, adenosine monophosphate (AMP)-activated kinase; CKD, chronic kidney disease; CVD, cardiovascular disease; LKB1, liver kinase B1; NOS, NO synthase; Nrf2, nuclear factor erythroid 2-related factor 2; PI3K, phosphatidyl inositol-3-kinase; T2D, type 2 diabetes. Created in https://BioRender.com
